anacardic acid
Rattus norvegicus, Comparative Toxicogenomics Database, MeSH C088115

Anacardic acid results in increased expression of mRNA:
- Nfe2l2 (PMID 29054681)

Interactions in context:
- anacardic acid inhibits the reaction [Phenylephrine results in increased expression of EP300 protein] (PMID 23297412)
- anacardic acid promotes the reaction [manganese chloride results in increased expression of HMOX1 mRNA] (PMID 29054681)
- anacardic acid inhibits the reaction [Phenylephrine results in increased expression of MYH7 mRNA] (PMID 15593114)
- anacardic acid inhibits the reaction [manganese chloride results in increased activity of NFE2L2 protein] (PMID 29054681)
- [anacardic acid results in increased susceptibility to manganese chloride] which results in increased expression of NFE2L2 mRNA (PMID 29054681)
- manganese chloride promotes the reaction [anacardic acid results in increased expression of NFE2L2 mRNA] (PMID 29054681)
- anacardic acid inhibits the reaction [Paraquat results in increased cleavage of and results in increased activity of PRKCD protein] (PMID 21777615)

Effects on cell and tissue processes:
- anacardic acid promotes the reaction [manganese chloride results in increased negative regulation of cell population proliferation], in PC12 Cells (PMID 29155171)
- anacardic acid promotes the reaction [manganese chloride results in increased positive regulation of apoptotic process], in PC12 Cells (PMID 29155171)
- anacardic acid results in increased positive regulation of apoptotic process, in PC12 Cells (PMID 29155171)
